Curated chemical-gene interactions, Comparative Toxicogenomics Database
Organism: Rattus norvegicus

The compound results in decreased activity of protein:
- Ctsd, Ctsl (PMID 12903910)
- CYP2D6 (PMID 17651725)
- Hrh2 (PMID 21276809)

The compound results in decreased expression of protein:
- Ar, Prok1 (PMID 26021711)

The compound results in increased expression of protein:
- Casp3 (PMID 26021711)

Interactions in context:
- the compound inhibits the reaction [Dihydrotestosterone binds to AR protein] (PMID 6835285)
- the compound inhibits the reaction [CYP2C11 protein results in increased glutathionylation of Lamotrigine] (PMID 19961160)
- the compound inhibits the reaction [CYP2D6 protein results in increased metabolism of Dextromethorphan] (PMID 17651725)
- [piperine co-treated with the compound co-treated with Pyruvates] inhibits the reaction [Puromycin Aminonucleoside results in increased expression of HMOX1 protein] (PMID 12806184)
- the compound binds to and results in decreased activity of HRH2 protein (PMID 19215234, 6522242)
- [the compound binds to and results in decreased activity of HRH2 protein] which results in decreased susceptibility to clobenpropit (PMID 16488453)
- the compound inhibits the reaction [[Histamine binds to and results in increased activity of HRH2 protein] which results in decreased susceptibility to Scopolamine] (PMID 19215234)
- the compound inhibits the reaction [Histamine results in increased expression of NTF3 protein] (PMID 21276809)
- SLC22A1 protein results in increased uptake of the compound (PMID 16006492)
- SLC22A2 protein results in increased transport of the compound (PMID 18230276)
- SLC22A2 protein results in increased uptake of the compound (PMID 16006492)
- estradiol-17 beta-glucuronide inhibits the reaction [SLC22A8 protein results in increased uptake of the compound] (PMID 15319347)
- estrone sulfate inhibits the reaction [SLC22A8 protein results in increased uptake of the compound] (PMID 15319347)
- Famotidine inhibits the reaction [SLC22A8 protein results in increased uptake of the compound] (PMID 15319347)
- p-Aminohippuric Acid inhibits the reaction [SLC22A8 protein results in increased uptake of the compound] (PMID 15319347)
- Penicillin G inhibits the reaction [SLC22A8 protein results in increased uptake of the compound] (PMID 15319347)
- Probenecid inhibits the reaction [SLC22A8 protein affects the transport of the compound] (PMID 16006492)
- Probenecid promotes the reaction [SLC22A8 protein results in increased uptake of the compound] (PMID 15319347)
- Ranitidine inhibits the reaction [SLC22A8 protein results in increased uptake of the compound] (PMID 15319347)
- SLC22A8 protein results in increased uptake of the compound (PMID 10224140, 15319347, 16006492)
- [piperine co-treated with the compound co-treated with Pyruvates] inhibits the reaction [Puromycin Aminonucleoside results in decreased expression of SLC9A3 protein] (PMID 12806184)

Effects on cell and tissue processes:
- [the compound binds to and results in decreased activity of HRH2 protein] inhibits the reaction [Norepinephrine affects adaptive thermogenesis], in Adipose Tissue, Brown (PMID 6522242)
- the compound promotes the reaction [Chloroquine results in increased cell death], in Hepatocytes (PMID 17265541)
- the compound inhibits the reaction [Cocaine results in decreased cell population proliferation], in Neurons, Cell Line, Transformed (PMID 18593214)
- the compound promotes the reaction [Chloroquine results in decreased glutathione biosynthetic process], in Hepatocytes (PMID 17265541)
- the compound promotes the reaction [Chloroquine results in increased lipid catabolic process], in Hepatocytes (PMID 17265541)
- the compound results in increased negative regulation of gastric acid secretion, in Stomach (PMID 24337826)
- the compound results in increased positive regulation of apoptotic process, in Leydig Cells (PMID 26021711)
- [the compound binds to and results in decreased activity of HRH2 protein] inhibits the reaction [Norepinephrine results in increased positive regulation of blood circulation], in Adipose Tissue, Brown (PMID 6522242)
- [[the compound binds to and results in decreased activity of HRH2 protein] co-treated with [Diphenhydramine binds to and results in decreased activity of HRH1 protein]] inhibits the reaction [Endotoxins results in decreased regulation of blood pressure], in Blood Vessels (PMID 2414028)
- [the compound binds to and results in decreased activity of HRH2 protein] inhibits the reaction [Endotoxins results in decreased regulation of blood pressure], in Blood Vessels (PMID 2414028)
- the compound inhibits the reaction [Clonidine results in decreased regulation of blood pressure], in Blood Vessels (PMID 2862255)
- the compound inhibits the reaction [Guanethidine results in decreased regulation of blood pressure], in Blood Vessels (PMID 2862255)
- the compound inhibits the reaction [Minoxidil results in decreased regulation of blood pressure], in Blood Vessels (PMID 2862255)
- the compound inhibits the reaction [Pentolinium Tartrate results in decreased regulation of blood pressure], in Blood Vessels (PMID 2862255)
- the compound results in increased regulation of blood pressure, in Blood Vessels (PMID 2862255)
- [the compound results in increased vasoconstriction] inhibits the reaction [Antihypertensive Agents results in decreased regulation of blood pressure], in Blood Vessels (PMID 2862255)
- [[the compound binds to and results in decreased activity of HRH2 protein] co-treated with [Diphenhydramine binds to and results in decreased activity of HRH1 protein]] inhibits the reaction [Endotoxins results in increased regulation of heart rate], in Heart (PMID 2414028)
- [the compound binds to and results in decreased activity of HRH2 protein] inhibits the reaction [Endotoxins results in increased regulation of heart rate], in Heart (PMID 2414028)
- the compound results in increased response to toxic substance, in Liver (PMID 20803752)
- [the compound results in increased response to toxic substance] which results in increased susceptibility to 2,3-dimethoxy-1,4-naphthoquinone, in Liver (PMID 20803752)
- the compound results in increased vasoconstriction, in Blood Vessels (PMID 2862255)
- [Ketoconazole co-treated with the compound co-treated with Propafenone co-treated with Fluoxetine] results in decreased xenobiotic metabolic process, in Microsomes, Liver (PMID 30545405)
- [[Ketoconazole co-treated with the compound co-treated with Propafenone co-treated with Fluoxetine] results in decreased xenobiotic metabolic process] which results in decreased metabolism of ametryne, in Microsomes, Liver (PMID 30545405)
- [[Ketoconazole co-treated with the compound co-treated with Propafenone co-treated with Fluoxetine] results in decreased xenobiotic metabolic process] which results in decreased metabolism of Atrazine, in Microsomes, Liver (PMID 30545405)
- [[Ketoconazole co-treated with the compound co-treated with Propafenone co-treated with Fluoxetine] results in decreased xenobiotic metabolic process] which results in decreased metabolism of Simazine, in Microsomes, Liver (PMID 30545405)
- [[Ketoconazole co-treated with the compound co-treated with Propafenone co-treated with Fluoxetine] results in decreased xenobiotic metabolic process] which results in decreased metabolism of terbutylazine, in Microsomes, Liver (PMID 30545405)
- the compound affects xenobiotic transmembrane transport, in Kidney (PMID 35019195)

Compound: Cimetidine (MeSH D002927)
